A compound

## Properties
Formula: C19H34O10
Exact mass: 422.2152
Mol weight: 422.47

This compound is 1-Octen-3-ol-3-o-beta-D-xylopyranosyl(1->6)-beta-D-glucopyranoside.
KEGG compound C17614

## Cross-references
PubChem: 96023958
KNApSAcK: C00036345
NIKKAJI: J989.998G
